Reaction: 6-deoxocastasterone,NADPH---hemoprotein reductase:oxygen oxidoreductase (brassinolide-forming)
KEGG reaction R10682

[Equation]
6-Deoxocastasterone + 3 Oxygen + 3 [Reduced NADPH---hemoprotein reductase] <=> Brassinolide + 4 H2O + 3 [Oxidized NADPH---hemoprotein reductase]

[Compounds]
- H2O (C00001, H2O)
- Oxygen (C00007, O2)
- [Reduced NADPH---hemoprotein reductase] (C03024)
- [Oxidized NADPH---hemoprotein reductase] (C03161)
- Brassinolide (C08814, C28H48O6)
- 6-Deoxocastasterone (C15802, C28H50O4)

[Substrate-product pairs]
- Brassinolide / 6-Deoxocastasterone (RC03235)

[Enzymes]
- (EC 1.14.-.-)

[Orthologs]
- brassinosteroid 6-oxygenase / brassinolide synthase (CYP85A2, BR6OX2, K12640): Arabidopsis BR6OX2

[Comment]
- three-step reaction (see R07450+R07451+R07471)
